AGAL1, alpha-galactosidase 1 (Arabidopsis thaliana)
===================================================

Lipid-related gene in the LIPID MAPS Proteome Database (LMP009844). Gene ID 830736. UniProt Q9FT97.

Synonyms: alpha-galactosidase 1; AtAGAL1; F8L15.110; F8L15_110
Catalytic Activity: Hydrolysis of terminal, non-reducing alpha-D- galactose residues in alpha-D-galactosides, including galactose oligosaccharides, galactomannans and galactolipids.
Similarity: Belongs to the glycosyl hydrolase 27 family.
GO function: alpha-galactosidase activity (IBA); raffinose alpha-galactosidase activity (IEA)
GO process: glycoside catabolic process (IBA); glycosylceramide catabolic process (IBA); oligosaccharide metabolic process (IBA)
GO component: apoplast (IDA); cell wall (IDA); cytoplasm (IBA); plant-type cell wall (IDA)
Domains: Aldolase-type TIM barrel; Glycoside hydrolase superfamily; Glycoside hydrolase, clan GH-D; Glycoside hydrolase, family 27; Glycosyl hydrolase, family 13, all-beta